Data on one enzyme class from the literature (BRENDA)
Reaction: UDP-N-acetyl-alpha-D-glucosamine + 3-O-(alpha-D-mannosyl)-L-threonyl-[protein] = UDP + 3-O-[N-acetyl-beta-D-glucosaminyl-(1->4)-alpha-D-mannosyl]-L-threonyl-[protein]

Ogawa, M.; Nakamura, N.; Nakayama, Y.; Kurosaka, A.; Manya, H.; Kanagawa, M.; Endo, T.; Furukawa, K.; Okajima, T. GTDC2 modifies O-mannosylated ?-dystroglycan in the endoplasmic reticulum to generate N-acetyl glucosamine epitopes reactive with CTD110.6 antibody (2013), Biochem. Biophys. Res. Commun., 440, 88-93.
Organisms: Homo sapiens
Natural substrates and products: GTDC2 generates CTD110.6 antibody-reactive N-acetylglucosamine epitopes on the O-mannosylated alpha-dystroglycan in the endoplasmic reticulum; UDP-N-acetyl-alpha-D-glucosamine + 3-O-(alpha-D-mannosyl)-L-threonyl-[protein] -> UDP + 3-O-[N-acetyl-beta-D-glucosaminyl-(1->4)-alpha-D-mannosyl]-L-threonyl-[protein]
Function: malfunction (mutations of GTDC2 are identified in Walker-Warburg syndrome)
Localisation: endoplasmic reticulum

Yoshida-Moriguchi, T.; Willer, T.; Anderson, M.E.; Venzke, D.; Whyte, T.; Muntoni, F.; Lee, H.; Nelson, S.F.; Yu, L.; Campbell, K.P. SGK196 is a glycosylation-specific O-mannose kinase required for dystroglycan function (2013), Science, 341, 896-899.
Organisms: Homo sapiens
Natural substrates and products: UDP-N-acetyl-alpha-D-glucosamine + 3-O-(alpha-D-mannosyl)-L-threonyl-[protein] -> UDP + 3-O-[N-acetyl-beta-D-glucosaminyl-(1->4)-alpha-D-mannosyl]-L-threonyl-[protein]
Substrates and products: GTDC2 possesses a protein O-mannose beta-1,4-Nacetylglucosaminyltransferase activity. No substrate: UDP-GalNAc; UDP-N-acetyl-alpha-D-glucosamine + 3-O-(alpha-D-mannosyl)-L-threonyl-[protein] -> UDP + 3-O-[N-acetyl-beta-D-glucosaminyl-(1->4)-alpha-D-mannosyl]-L-threonyl-[protein] (synthetic acceptor, peptide corresponding to the mucin-like domain of human alpha-dystroglycan (residues 316-329), in which Thr-317 is modified by O-mannose but the remaining Thr/Ser residues are replaced with Ala)
Function: physiological function (beta-1,3-N-acetylgalactosaminyltransferase2 B3GALNT2 and GTDC2 act coordinately on O-mannose to synthesize the O-mannosyl glycan GalNAc-beta-3-GlcNAc-beta-4-Man present in alpha-dystroglycan. Kinase SGK196 phosphorylates the 6-position of O-mannose using ATP)
Localisation: endoplasmic reticulum
Source tissue: HEK-293 cell
Application: medicine (mutations in GTDC2, beta-1,3-N-acetylgalactosaminyltransferase 2B3GALNT2, and kinase SGK196 disrupt dystroglycan receptor function and lead to congenital muscular dystrophy)

Enzyme: EC 2.4.1.312: protein O-mannose beta-1,4-N-acetylglucosaminyltransferase.
Class: Transferases > Glycosyltransferases > Hexosyltransferases
Synonyms: GTDC2, O-mannose beta-1,4-N-acetylglucosaminyltransferase, POMGNT2, protein O-linked-mannose beta-1,4-N-acetylglucosaminyltransferase 2, protein O-mannose beta1,4-N-acetylglucosaminyltransferase
MetaCyc pathways: protein O-mannosylation III (mammals, core M3)
Ogawa 2013, Names used: GTDC2 (gene name, glycosyltransferase-like domain containing 2); O-mannose beta-1,4-N-acetylglucosaminyltransferase; POMGNT2
Yoshida-Moriguchi 2013, Protein: POMGNT2 (Q8NAT1)
Yoshida-Moriguchi 2013, Names used: GTDC2 (gene name, glycosyltransferase-like domain containing 2); POMGNT2; protein O-linked-mannose beta-1,4-N-acetylglucosaminyltransferase 2; protein O-mannose beta1,4-N-acetylglucosaminyltransferase